Relations of Homo sapiens PLCD3 in HumanCyc, through Pathway Commons
These relations were computed from reaction records, so a cited paper may support only one of the underlying steps.

PLCD3 catalyses a step that follows the step catalysed by TPTE2.
PLCD3 catalyses a step that precedes the step catalysed by AGK; CEPT1 [PMID 1644792, 2167438, 7607669, 7612006, 7633416, 7789993 and 17 more]; DAGLA [PMID 1333955, 1644792, 2550068, 2841328, 7890667, 8407970 and 15 more]; DAGLB [PMID 1333955, 1644792, 2550068, 2841328, 7890667, 8407970 and 15 more]; DGAT1 [PMID 1644792, 2167438, 7607669, 7612006, 7633416, 7789993 and 17 more]; DGAT2 [PMID 1644792, 2167438, 7607669, 7612006, 7633416, 7789993 and 17 more]; DGKA [PMID 1333955, 1644792, 2167438, 2175712, 2550068, 2841328 and 32 more]; DGKB [PMID 1333955, 1644792, 2167438, 2175712, 2550068, 2841328 and 32 more]; DGKD [PMID 1333955, 1644792, 2167438, 2175712, 2550068, 2841328 and 32 more]; DGKE [PMID 1333955, 1644792, 2175712, 2550068, 2841328, 7890667 and 16 more]; DGKG [PMID 1333955, 1644792, 2167438, 2175712, 2550068, 2841328 and 32 more]; DGKH [PMID 1333955, 1644792, 2167438, 2175712, 2550068, 2841328 and 32 more]; DGKI [PMID 1333955, 1644792, 2167438, 2175712, 2550068, 2841328 and 32 more]; DGKK [PMID 1333955, 1644792, 2175712, 2550068, 2841328, 7890667 and 16 more]; DGKQ [PMID 1333955, 1644792, 2167438, 2175712, 2550068, 2841328 and 32 more]; DGKZ [PMID 1333955, 1644792, 2167438, 2175712, 2550068, 2841328 and 32 more]; INPP5F; LIPE [PMID 8812477]; MOGAT1; MOGAT3; SELENOI [PMID 1644792, 2167438, 7607669, 7612006, 7633416, 7789993 and 17 more].